Fgf14 (MGI:MGI:109189)
GO-CAM causal activity model. Organism: Mus musculus.

Annotated activities:
- Fgf14 has heparin binding [GO_REF:0000008]
- Fgf14 acts causally upstream of or within neuromuscular process [PMID 17678857]
- Fgf14 acts causally upstream of or within positive regulation of high voltage-gated calcium channel activity [PMID 23831029]
- Fgf14 acts causally upstream of or within regulation of synaptic vesicle recycling [GO_REF:0000008]
- Fgf14 acts causally upstream of or within JNK cascade [GO_REF:0000008]
- Fgf14 acts causally upstream of or within regulation of postsynaptic membrane potential (occurs in cerebellar granule cell) [GO_REF:0000008]
- Fgf14 acts causally upstream of or within adult locomotory behavior [PMID 17678857]
- Fgf14 acts causally upstream of or within not fibroblast growth factor receptor signaling pathway [GO_REF:0000008]
- Fgf14 acts causally upstream of or within positive regulation of high voltage-gated calcium channel activity (occurs in cerebellar granule cell) [GO_REF:0000008]
- Fgf14 acts causally upstream of or within chemical synaptic transmission [PMID 17678857]
- Fgf14 acts causally upstream of or within regulation of synaptic plasticity [GO_REF:0000008]
- Fgf14 acts causally upstream of or within positive regulation of sodium ion transport [PMID 17678857]
- Fgf14 has not fibroblast growth factor receptor binding [GO_REF:0000008]
Other statements:
- Fgf14 (located in cytosol) [PMID 10644718]
- Fgf14 (located in nucleus) [PMID 10644718]